Pathway figure: Model for the role of Uls1 in replication stress response
Paper: DNA Damage Tolerance Pathway Choice Through Uls1 Modulation of Srs2 SUMOylation in Saccharomyces cerevisiae. Karol Kramarz, et al. Genetics. 2017 May;206(1):513-525. PMC5419492, F8
Possible Homo sapiens genes, matched automatically to the figure's text: RAD51, SRS2

Caption: Model for the role of Uls1 in replication stress response. An orange oval with S denotes SUMO. See the text for details.
